MED25 (Homo sapiens): relations recorded in Comparative Toxicogenomics Database
This database curates links between chemicals and genes. Its gene-to-gene pairs are inferred by rule, often only because both genes are linked to the same chemical, so the cited papers may not show a direct effect.

MED25 catalyses a step that precedes the step catalysed by CYP2C19 [PMID 27273787]; CYP2C8 [PMID 27273787]; CYP2C9 [PMID 21277363, 27273787]; CYP2D6 [PMID 21277363, 27273787]; CYP3A4 [PMID 21277363, 27273787]; CYP3A5 [PMID 21277363, 27273787].
MED25 changes the state of HCN4 [PMID 27273787, 32234357]; KDM5A [PMID 27273787, 32234357]; NOTCH1 [PMID 27273787, 32234357]; RAF1 [PMID 16862215, 27273787]; RB1 [PMID 16862215, 27273787].
MED25 controls consumption of diclofenac [PMID 27273787].
MED25 controls expression of CYP2C9 [PMID 27273787].
MED25 controls production of aconitine [PMID 27273787].
MED25 has its state changed by ADIPOQ [PMID 19081562, 27273787]; AKR1C3 [PMID 19010312, 20036328, 27273787]; BMP15 [PMID 22366471, 27273787]; BMP2 [PMID 23313114, 27273787]; CGA [PMID 19501113, 20378682, 22451503, 27273787]; CGB3 [PMID 8263139, 18191855, 19368227, 20130263, 22429990, 22461451 and 2 more]; CGB5 [PMID 8263139, 18191855, 19368227, 20130263, 22429990, 22461451 and 2 more]; CGB8 [PMID 8263139, 18191855, 19368227, 20130263, 22429990, 22461451 and 2 more]; COMT [PMID 15288375, 27273787]; CYP19A1 [PMID 9435150, 16024248, 16030167, 16054388, 16569475, 21259292 and 4 more]; CYP1A1 [PMID 27273787, 31374317]; CYP2C19 [PMID 9714305, 27273787]; ESR1 [PMID 16061840, 27273787]; ESRRA [PMID 20351196, 27273787]; FGF8 [PMID 27273787]; FGF9 [PMID 22798350, 27273787]; FSHB [PMID 8263139, 17028438, 18535249, 19081562, 19501113, 22067323 and 12 more]; GDF9 [PMID 22366471, 27273787]; HSD17B1 [PMID 16054388, 18855374, 27273787]; HSD17B12 [PMID 16166196, 17280614, 17641292, 27273787]; HSD17B2 [PMID 16054388, 27273787]; HSD17B4 [PMID 16054388, 27273787]; HSD17B7 [PMID 16054388, 27273787]; IGF1 [PMID 17656051, 19081562, 21239528, 21315524, 22798350, 23152920 and 2 more]; IGF2 [PMID 24055520, 27273787].
MED25 has its state changed by LHB [PMID 8263139, 19394185, 23433069, 27273787]; NAMPT [PMID 23315983, 27273787]; PRL [PMID 2943108, 12650681, 27273787]; SULT1E1 [PMID 27273787]; TGFB1 [PMID 18635743, 27273787]; TNF [PMID 16030167, 27273787].
MED25 is affected by 17beta-estradiol [PMID 27273787]; CGP 52608 [PMID 28238834]; Copper [PMID 20971185]; Resveratrol [PMID 23557933]; benzo[a]pyrene [PMID 27901495]; bisphenol A [PMID 27273787]; dicrotophos [PMID 28302478]; doxorubicin [PMID 29803840]; gallic acid [PMID 34408198]; gold molecular entity [PMID 34973136]; leflunomide [PMID 28988120]; ozone [PMID 35430440]; paracetamol [PMID 21420995]; thimerosal [PMID 27188386].
MED25 is in a complex with ESR1; RORA.